Reaction: 4-Chloronitrobenzene (MNXM14729) + 2 H(+) (MNXM1) + 2 NADPH (MNXM738702) = 2 NADP(+) (MNXM5) + 1-chloro-4-hydroxylaminobenzene (MNXM9608) + H2O (WATER)
Mass and charge balanced.
Compounds:
- 4-Chloronitrobenzene (MNXM14729; chebi:34399), C6H4ClNO2, charge 0, SMILES O=[N+]([O-])C1=CC=C(Cl)C=C1
- H(+) (MNXM1; mnx:PROTON), H, charge 1, SMILES [H+]
- NADPH (MNXM738702; chebi:57783), C21H26N7O17P3, charge -4, SMILES NC(=O)C1=CN([C@@H]2O[C@H](COP(=O)([O-])OP(=O)([O-])OC[C@H]3O[C@@H](N4C=NC5=C4N=CN=C5N)[C@H](OP(=O)([O-])[O-])[C@@H]3O)[C@@H](O)[C@H]2O)C=CC1
- NADP(+) (MNXM5; chebi:58349), C21H25N7O17P3, charge -3, SMILES NC(=O)C1=CC=C[N+]([C@@H]2O[C@H](COP(=O)([O-])OP(=O)([O-])OC[C@H]3O[C@@H](N4C=NC5=C4N=CN=C5N)[C@H](OP(=O)([O-])[O-])[C@@H]3O)[C@@H](O)[C@H]2O)=C1
- 1-chloro-4-hydroxylaminobenzene (MNXM9608; metacycM:CPD-9156), C6H6ClNO, charge 0, SMILES ONC1=CC=C(Cl)C=C1
- H2O (WATER; mnx:WATER), H2O, charge 0, SMILES [H]O[H]

The same reaction in each source database:
- MetaCyc: 1-chloro-4-hydroxylaminobenzene + 2 NADP+ + H2O <= 1-chloro-4-nitrobenzene + 2 NADPH + 2 H+
- ModelSEED: H2O + 2 NADP + 1-chloro-4-hydroxylaminobenzene = 2 NADPH + 2 H+ + 4-Chloronitrobenzene

Names: nitrobenzene nitroreductase
EC numbers: 1.7.1.16 (nitrobenzene nitroreductase)
Source identifiers: MetaCyc RXN-8833, ModelSEED rxn46231
MetaNetX MNXR122510
